Pathway: CTP biosynthesis via de novo pathway
Organism: Bifidobacterium longum (strain NCC 2705)

Class: Pyrimidine metabolism

Sub-pathway: UDP from UMP (UMPK route)
Step 1 of 1: Uridylate kinase, gene pyrH (BL1505), UniProt Q8G484, EC 2.7.4.22
  UMP + ATP = UDP + ADP [RHEA:24400]
  Regulation: Inhibited by UTP.
  Location: Cytoplasm
  Evidence for the pathway: by sequence model

Sub-pathway: CTP from UDP
Step 2 of 2: CTP synthase, gene pyrG (BL0874), UniProt Q8G5X7, EC 6.3.4.2
  UTP + L-glutamine + ATP + H2O = CTP + L-glutamate + ADP + phosphate + 2 H(+) [RHEA:26426]
  L-glutamine + H2O = L-glutamate + NH4(+) [RHEA:15889]
  UTP + NH4(+) + ATP = CTP + ADP + phosphate + 2 H(+) [RHEA:16597]
  Regulation: Allosterically activated by GTP, when glutamine is the substrate; GTP has no effect on the reaction when ammonia is the substrate. The allosteric effector GTP functions by stabilizing the protein conformation that binds the tetrahedral intermediate(s) formed during glutamine hydrolysis. Inhibited by the product CTP, via allosteric rather than competitive inhibition.
  Function: Catalyzes the ATP-dependent amination of UTP to CTP with either L-glutamine or ammonia as the source of nitrogen. Regulates intracellular CTP levels through interactions with the four ribonucleotide triphosphates.
  Evidence for the pathway: by sequence model
